# MdxR - Lactobacillaceae

Organism: Lactobacillaceae
Source: RegPrecise 3
Regulator type: Transcription factor
Regulation mode: activator
Genomes: Leuconostoc mesenteroides subsp. mesenteroides ATCC 8293 (7 genes); Lactobacillus plantarum WCFS1 (5 genes); Lactobacillus johnsonii NCC 533 (4 genes); Lactobacillus acidophilus NCFM (4 genes); Lactobacillus casei ATCC 334 (3 genes); Lactobacillus helveticus DPC 4571 (2 genes)
Most common sites: TAATGTTATCGTTAACATTG, TGATGTTACCGTTAACATCG, TAATGTAATCGTTTACATAA, TTCTGTTAACGTTAACATTA, TTTTGATACCGGTAACAGAT, TTTTGATACCGGTAACATTA

Regulated gene orthologs, most conserved first:
- malK (Maltose phosphorylase (EC 2.4.1.8)): 4 of 6 genomes (LEUM_0995, LJ0213, LBA1870, LSEI_0982)
- pgcM (Beta-phosphoglucomutase (EC 5.4.2.6)): 4 of 6 genomes (LEUM_0997, LJ0214, LBA1869, LSEI_0983)
- nplT (Neopullulanase (EC 3.2.1.135)): 4 of 6 genomes (lp_2757, LJ0212, LBA1871, lhv_2001)
- malL (Oligo-1,6-glucosidase (EC 3.2.1.10)): 4 of 6 genomes (LJ0211, LBA1872, LSEI_0980, lhv_2002)
- malT (Predicted maltose/maltodextrin permease): 1 of 6 genomes (LEUM_0994)
- galM (Aldose 1-epimerase): 1 of 6 genomes (LEUM_0996)
- malX (Maltose/maltodextrin ABC transporter, substrate-binding protein): 1 of 6 genomes (lp_0175)
- malC (Maltose/maltodextrin ABC transporter, permease protein 1): 1 of 6 genomes (lp_0176)
- malD (Maltose/maltodextrin ABC transporter, permease protein 2): 1 of 6 genomes (lp_0177)
- malA (Maltodextrose utilization protein MalA): 1 of 6 genomes (lp_0178)

Biological process: Maltose utilization; Maltodextrin utilization
Effector: Maltose
Regulator family: LacI
